Pdcd7, Rnu11, Rnu12, Rnu4atac, Rnu6atac, Rnu2-10 mouse PMID:33660780
GO-CAM causal activity model. Organism: Mus musculus.

Activities:
1. activity of Pdcd7 [mutant phenotype: PMID 33660780]
   is causally upstream of or within RNA splicing [mutant phenotype: PMID 33660780]
2. activity of Rnu11 [mutant phenotype: PMID 33660780]
   is causally upstream of or within RNA splicing [mutant phenotype: PMID 33660780]
3. activity of Rnu12 [mutant phenotype: PMID 33660780]
   is causally upstream of or within RNA splicing [mutant phenotype: PMID 33660780]
4. activity of MGI:3799640 [mutant phenotype: PMID 33660780]
   is causally upstream of or within RNA splicing [mutant phenotype: PMID 33660780]
5. activity of MGI:3799637 [mutant phenotype: PMID 33660780]
   is causally upstream of or within RNA splicing [mutant phenotype: PMID 33660780]
6. activity of Rnu2-10 [mutant phenotype: PMID 33660780]
   is causally upstream of or within RNA splicing [mutant phenotype: PMID 33660780]
Other statements:
- Pdcd7 (part of U2AF complex) [direct assay: PMID 33660780]
- Pdcd7 (part of spliceosomal complex) [direct assay: PMID 33660780]

Gene products: MGI:3799637, MGI:3799640, Pdcd7, Rnu11, Rnu12, Rnu2-10